L-tryptophan biosynthesis in Bacillus thuringiensis subsp. konkukian (strain 97-27)

Class: Amino-acid biosynthesis

Sub-pathway: L-tryptophan from chorismate
Step 2 of 5: Anthranilate phosphoribosyltransferase, gene trpD (BT9727_1138), UniProt Q6HLU7, EC 2.4.2.18
  N-(5-phospho-beta-D-ribosyl)anthranilate + diphosphate = 5-phospho-alpha-D-ribose 1-diphosphate + anthranilate [RHEA:11768]
  Cofactors: Mg(2+)
  Evidence for the pathway: by sequence model
Step 3 of 5: N-(5'-phosphoribosyl)anthranilate isomerase, gene trpF (BT9727_1140), UniProt Q6HLU5, EC 5.3.1.24
  N-(5-phospho-beta-D-ribosyl)anthranilate = 1-(2-carboxyphenylamino)-1-deoxy-D-ribulose 5-phosphate [RHEA:21540]
  Evidence for the pathway: by sequence model
Step 4 of 5: Indole-3-glycerol phosphate synthase, gene trpC (BT9727_1139), UniProt Q6HLU6, EC 4.1.1.48
  1-(2-carboxyphenylamino)-1-deoxy-D-ribulose 5-phosphate + H(+) = (1S,2R)-1-C-(indol-3-yl)glycerol 3-phosphate + CO2 + H2O [RHEA:23476]
  Evidence for the pathway: by sequence model
Step 5 of 5: Tryptophan synthase alpha chain, gene trpA (BT9727_1142), UniProt Q6HLU3, EC 4.2.1.20
  (1S,2R)-1-C-(indol-3-yl)glycerol 3-phosphate + L-serine = D-glyceraldehyde 3-phosphate + L-tryptophan + H2O [RHEA:10532]
  Function: The alpha subunit is responsible for the aldol cleavage of indoleglycerol phosphate to indole and glyceraldehyde 3-phosphate.
  Evidence for the pathway: by sequence model
Step 5 of 5: Tryptophan synthase beta chain, gene trpB (BT9727_1141), UniProt Q6HLU4, EC 4.2.1.20
  (1S,2R)-1-C-(indol-3-yl)glycerol 3-phosphate + L-serine = D-glyceraldehyde 3-phosphate + L-tryptophan + H2O [RHEA:10532]
  Cofactors: pyridoxal 5'-phosphate
  Function: The beta subunit is responsible for the synthesis of L-tryptophan from indole and L-serine.
  Evidence for the pathway: by sequence model
